multiphosphoryl transfer protein
KEGG ortholog K23993
Symbol: fruB
EC: 2.7.3.9, 2.7.1.202

## Pathways
  Phosphotransferase system (PTS) (map02060)

## Functional classification
  KEGG Orthology (KO) > Brite Hierarchies > Protein families: signaling and cellular processes > Transporters
  Enzymes > 2. Transferases > 2.7  Transferring phosphorus-containing groups > 2.7.1  Phosphotransferases with an alcohol group as acceptor > 2.7.1.202  protein-Npi-phosphohistidine---D-fructose phosphotransferase
  Enzymes > 2. Transferases > 2.7  Transferring phosphorus-containing groups > 2.7.3  Phosphotransferases with a nitrogenous group as acceptor > 2.7.3.9  phosphoenolpyruvate---protein phosphotransferase
  Transporters > Phosphotransferase system (PTS) > Enzyme I and HPr > Multiphosphoryl transfer protein

## Genes in model organisms
  Pseudomonas aeruginosa PAO1: fruI, PA3760

## Cross-references
  COG: COG4668 COG1925 COG1080
  GO: 0008965 0008982
  TC: 4.A.2.1

## References
  Wu LF et al. Structure and evolution of a multidomain multiphosphoryl transfer protein. Nucleotide sequence of the fruB(HI) gene in Rhodobacter capsulatus and comparisons with homologous genes from other organisms. J Mol Biol 213:687-703 (1990) PMID:2193161
  de Crecy-Lagard V et al. Fructose phosphotransferase system of Xanthomonas campestris pv. campestris: characterization of the fruB gene. Microbiology 141 ( Pt 9):2253-60 (1995) PMID:7496537
